A KEGG ortholog group

Reactions catalysed
* 2-Oxoglutaramate + H2O <=> 2-Oxoglutarate + Ammonia (R00269)
* 2-Oxosuccinamate + H2O <=> Oxaloacetate + Ammonia (R00348)

Pathways
* Alanine, aspartate and glutamate metabolism (map00250)
* Metabolic pathways (map01100)

Functional classification
* Enzymes > 3. Hydrolases > 3.5  Acting on carbon-nitrogen bonds, other than peptide bonds > 3.5.1  In linear amides > 3.5.1.3  this ortholog

This ortholog is omega-amidase.
KEGG ortholog K13566
Symbol: NIT2, yafV
EC: 3.5.1.3

Genes in model organisms
* Homo sapiens (human): NIT2
* Mus musculus (house mouse): Nit2
* Drosophila melanogaster (fruit fly): CG8132
* Saccharomyces cerevisiae (budding yeast): NIT3
* Arabidopsis thaliana (thale cress): AT5G12040
* Escherichia coli K-12 MG1655: yafV
* Bacillus subtilis subsp. subtilis 168: mtnU
* Rattus norvegicus (rat): Nit2
* Danio rerio (zebrafish): nit2
* Schizosaccharomyces pombe (fission yeast): SPOM_SPAC26A3.11
* Oryza sativa japonica (Japanese rice): 4331798
* Pseudomonas aeruginosa PAO1: PA3797

Cross-references
* COG: COG0388
* GO: 0050152

References
* Krasnikov BF et al. Identification of the putative tumor suppressor Nit2 as omega-amidase, an enzyme metabolically linked to glutamine and asparagine transamination. Biochimie 91:1072-80 (2009) doi:10.1016/j.biochi.2009.07.003
* Peracchi A et al. Nit1 is a metabolite repair enzyme that hydrolyzes deaminated glutathione. Proc Natl Acad Sci U S A 114:E3233-E3242 (2017) doi:10.1073/pnas.1613736114
